ANKDD1A (ankyrin repeat and death domain containing 1A)
Signalling relations curated in SPIKE. Organism: Homo sapiens.

- Upstream: MYC inhibits (-) ANKDD1A by transcription regulation. MYC putative target genes [Zeller 2006, PMID 17093053]